GTPBP4: innate immunity interactions
Curated in InnateDB. Organism: Homo sapiens.

RNF2 (RING1B) physically associates with GTPBP4 (physical association). anti bait coimmunoprecipitation, epithelial cell, prostate gland, PMID 24457600
SUZ12 physically associates with GTPBP4 (physical association). anti bait coimmunoprecipitation, epithelial cell, prostate gland, PMID 24457600